Artemisinin (cpd06433) in ModelSEED biochemistry

formula C15H22O5, charge 0, mass 282.0; SMILES C[C@@H]1CC[C@H]2[C@@H](C)C(=O)O[C@@H]3O[C@@]4(C)CC[C@@H]1[C@]32OO4; InChIKey BLUAFEHZUWYNDE-DCJAHCNHSA-N

Synonyms: (+)-Arteannuin; (+)-arteannuin; 1,5,9-trimethyl-(1R,4S,5R,9R,12S,13R)-11,14,15,16-tetraoxatetracyclo[10.3.1.04,13.08,13]hexadecan-10-one; Arteannuin; Artemisinina; Octahydro-3,6,9-trimethyl-3,12-epoxy-12H-pyrano(4,3-j)-1,2-benzodioxepin-10(3H)-one; Qing Hau Sau; Quing Hau Sau

KEGG C09538; MetaCyc CPD-7561

Formed in:
- O2 + H+ + dihydroartemisinic acid hydroperoxide <=> H2O + Artemisinin (rxn24586)
- artemisinate <=> Artemisinin (rxn43683)